Reaction: Hexanoyl-CoA + Diglucosylglycerate <-> Coenzyme A + Hexanoyl-diglucosylglycerate (SABIO-RK)
MetaNetX Reaction: MNXR172619

Mycobacterium hassiacum: Acyltransferases (EC 2.3.1), octT (K5BJH8). Source: Octanoylation of early intermediates of mycobacterial methylglucose lipopolysaccharides (PMID 26324178).
  Hexanoyl-CoA + Diglucosylglycerate => Coenzyme A + Hexanoyl-diglucosylglycerate; rate law Michaelis-Menten; recombinant; pH 8, 37 °C; Km(Diglucosylglycerate) 0.0098 ± 0.0023 M, kcat/Km(Diglucosylglycerate) 0.05 ± 0.01167 M^-1 s^-1, kcat 0.0005 ± 5e-05 s^-1, concentration(unknown compound) 0.04 mg/ml, Vmax 6.833e-07 ± 6.667e-08 mol s^-1 g^-1, concentration(Hexanoyl-CoA) 0.1 M
  Hexanoyl-CoA + Diglucosylglycerate => Coenzyme A + Hexanoyl-diglucosylglycerate; rate law Michaelis-Menten; recombinant; pH 8, 37 °C; kcat 0.0006667 ± 0.0001667 s^-1, Vmax 9.833e-07 ± 3.333e-08 mol s^-1 g^-1, concentration(unknown compound) 0.04 mg/ml, Km(Hexanoyl-CoA) 2e-05 ± 2e-06 M, concentration(Diglucosylglycerate) 0.02 M, kcat/Km(Hexanoyl-CoA) 35 ± 10 M^-1 s^-1